1-hexadecanoyl-2-(5Z,8Z,11Z,14Z-eicosatetraenoyl)-sn-glycero-3-phosphocholine (cpd40344) in ModelSEED biochemistry

formula C44H80NO8P, charge 0; SMILES CCCCC/C=C\C/C=C\C/C=C\C/C=C\CCCC(=O)O[C@H](COC(=O)CCCCCCCCCCCCCCC)COP(=O)([O-])OCC[N+](C)(C)C; InChIKey IIZPXYDJLKNOIY-JXPKJXOSSA-N

Synonyms: (2R)-3-(hexadecanoyloxy)-2-[(5Z,8Z,11Z,14Z)-icosa-5,8,11,14-tetraenoyloxy]propyl 2-(trimethylammonio)ethyl phosphate; (2R)-3-(hexadecanoyloxy)-2-[(5Z,8Z,11Z,14Z)-icosa-5,8,11,14-tetraenoyloxy]propyl 2-(trimethylazaniumyl)ethyl phosphate; 1-O-hexadecanoyl-2-O-arachidonoyl-sn-glycero-3-phosphocholine; 1-Palmitoyl-2-arachidonyl-gpc; 1-Palmitoyl-2-arachidonyl-phosphatidylcholine; 1-hexadecanoyl-2-(5Z,8Z,11Z,14Z-icosatetraenoyl)-sn-glycero-3-phosphocholine; 1-palmitoyl-2-arachidonoyl-GPC; 1-palmitoyl-2-arachidonoyl-GPC (16:0/20:4)

ChEBI 73003

Formed in:
- Arachidonyl-CoA + 1-Palmitoylglycerophosphocholine <=> CoA + 1-hexadecanoyl-2-(5Z,8Z,11Z,14Z-eicosatetraenoyl)-sn-glycero-3-phosphocholine (rxn50454)
- 1-Palmitoylglycerophosphocholine + 1-octadecanoyl-2-(5Z,8Z,11Z,14Z)-eicosatetraenoyl-sn-glycero-3-phosphoethanolamine <=> 1-acyl-sn-glycero-3-phosphoethanolamine (n-C18:0) + 1-hexadecanoyl-2-(5Z,8Z,11Z,14Z-eicosatetraenoyl)-sn-glycero-3-phosphocholine (rxn55535)
Consumed in:
- N-(acetyl)-sphing-4-enine + 1-hexadecanoyl-2-(5Z,8Z,11Z,14Z-eicosatetraenoyl)-sn-glycero-3-phosphocholine <=> 1-Palmitoylglycerophosphocholine + 1-(5Z,8Z,11Z,14Z)-eicosatetraenoyl-N-(acetyl)-sphing-4-enine (rxn50873)
- N-(acetyl)-sphing-4-enine + 1-hexadecanoyl-2-(5Z,8Z,11Z,14Z-eicosatetraenoyl)-sn-glycero-3-phosphocholine <=> 1-hexadecanoyl-N-(acetyl)-sphing-4-enine + 2-(5Z,8Z,11Z,14Z)-eicosatetraenoyl-sn-glycero-3-phosphocholine (rxn50874)
- H2O + 1-hexadecanoyl-2-(5Z,8Z,11Z,14Z-eicosatetraenoyl)-sn-glycero-3-phosphocholine => H+ + Arachidonate + 1-Palmitoylglycerophosphocholine (rxn51172)
- H2O + 1-hexadecanoyl-2-(5Z,8Z,11Z,14Z-eicosatetraenoyl)-sn-glycero-3-phosphocholine => H+ + Palmitate + 2-(5Z,8Z,11Z,14Z)-eicosatetraenoyl-sn-glycero-3-phosphocholine (rxn51202)
- 1,2-(9Z-octadecenoyl)-sn-glycero-3-phosphoethanolamine + 1-hexadecanoyl-2-(5Z,8Z,11Z,14Z-eicosatetraenoyl)-sn-glycero-3-phosphocholine <=> H+ + 1-Palmitoylglycerophosphocholine + N-(5Z,8Z,11Z,14Z-eicosatetraenoyl)-1,2-di-(9Z-octadecenoyl)-sn-glycero-3-phosphoethanolamine (rxn52093)
- Cholesterol + 1-hexadecanoyl-2-(5Z,8Z,11Z,14Z-eicosatetraenoyl)-sn-glycero-3-phosphocholine <=> 1-Palmitoylglycerophosphocholine + cholesteryl (5Z,8Z,11Z,14Z)-eicosatetraenoate (rxn53501)
- 1-Alkenylglycerophosphoethanolamine + 1-hexadecanoyl-2-(5Z,8Z,11Z,14Z-eicosatetraenoyl)-sn-glycero-3-phosphocholine <=> 1-Palmitoylglycerophosphocholine + 1-O-(1Z)-alkenyl-2-(5Z,8Z,11Z,14Z)-eicosatetraenoyl-sn-glycero-3-phosphoethanolamine (rxn55533)